Kinetic measurements of one enzymatic reaction
Candida albicans: enzyme, CDR2 (P78595). Source: Fluconazole transport into Candida albicans secretory vesicles by the membrane proteins Cdr1p, Cdr2p, and Mdr1p (PMID 20348384).
  forward direction; rate law Michaelis-Menten; recombinant; 37 °C; concentration(ATP) 0.0025 M, concentration(Fluconazole) 4e-07 ± 1e-05 M, Vmax 8.667e-12 ± 1.667e-12 mol s^-1 g^-1, Km(Fluconazole) 4.3e-06 ± 1e-06 M
Candida albicans: enzyme, CDR1 (Q5ANA3). Source: Fluconazole transport into Candida albicans secretory vesicles by the membrane proteins Cdr1p, Cdr2p, and Mdr1p (PMID 20348384).
  forward direction; rate law Michaelis-Menten; recombinant; 37 °C; Km(Fluconazole) 8e-07 ± 2e-07 M, Vmax 1.517e-11 ± 2.5e-12 mol s^-1 g^-1, concentration(Fluconazole) 2e-07 to 2e-06 M, concentration(ATP) 0.0025 M

Reaction: ATP + H2O + Fluconazole <-> ADP + Phosphate + Fluconazole (SABIO-RK)